Pathway: beta-alanine biosynthesis
Organism: Rattus norvegicus (Rat)

Class: Amino-acid biosynthesis

Member: Dihydropyrimidine dehydrogenase [NADP(+)], gene Dpyd, UniProt O89000, EC 1.3.1.2
  uracil + NADPH + H(+) => 5,6-dihydrouracil + NADP(+) [RHEA:18093]
  thymine + NADPH + H(+) => 5,6-dihydrothymine + NADP(+) [RHEA:58284]
  Cofactors: FAD, FMN, [4Fe-4S] cluster
  Location: Cytoplasm, cytosol
  Evidence for the pathway: by similarity
Member: Beta-ureidopropionase, gene Upb1, UniProt Q03248, EC 3.5.1.6
  3-(carbamoylamino)propanoate + H2O + 2 H(+) = beta-alanine + NH4(+) + CO2 [RHEA:11184] PMID:1536562, PMID:8449931
  3-(carbamoylamino)-2-methylpropanoate + H2O + 2 H(+) = (R)-3-amino-2-methylpropanoate + NH4(+) + CO2 [RHEA:37339]
  Regulation: Allosteric enzyme with positive cooperativity toward the substrate N-carbamoyl-beta-alanine at low substrate concentrations (below 12 nM). Displays no cooperativity at substrate levels above 12 nM.
  Location: Cytoplasm
  Function: Catalyzes a late step in pyrimidine degradation. Converts N-carbamoyl-beta-alanine (3-ureidopropanoate) into beta-alanine, ammonia and carbon dioxide. Likewise, converts N-carbamoyl-beta-aminoisobutyrate (3-ureidoisobutyrate) into beta-aminoisobutyrate, ammonia and carbon dioxide.
  Evidence for the pathway: experimental (PMID:1536562, PMID:8449931)
